Pathway: ADP-L-glycero-beta-D-manno-heptose biosynthesis
Organism: Mannheimia succiniciproducens (strain KCTC 0769BP / MBEL55E)

Class: Nucleotide-sugar biosynthesis

Sub-pathway: ADP-L-glycero-beta-D-manno-heptose from D-glycero-beta-D-manno-heptose 7-phosphate
Step 1 of 4: Bifunctional protein HldE, gene hldE (MS1262), UniProt Q65T41, EC 2.7.1.167, 2.7.7.70
  D-glycero-beta-D-manno-heptose 7-phosphate + ATP = D-glycero-beta-D-manno-heptose 1,7-bisphosphate + ADP + H(+) [RHEA:27473]
  D-glycero-beta-D-manno-heptose 1-phosphate + ATP + H(+) = ADP-D-glycero-beta-D-manno-heptose + diphosphate [RHEA:27465]
  Evidence for the pathway: by sequence model
Step 3 of 4: Bifunctional protein HldE, gene hldE (MS1262), UniProt Q65T41, EC 2.7.1.167, 2.7.7.70
  D-glycero-beta-D-manno-heptose 7-phosphate + ATP = D-glycero-beta-D-manno-heptose 1,7-bisphosphate + ADP + H(+) [RHEA:27473]
  D-glycero-beta-D-manno-heptose 1-phosphate + ATP + H(+) = ADP-D-glycero-beta-D-manno-heptose + diphosphate [RHEA:27465]
  Evidence for the pathway: by sequence model
Step 4 of 4: ADP-L-glycero-D-manno-heptose-6-epimerase, gene hldD (MS0146), UniProt Q65WA7, EC 5.1.3.20
  ADP-D-glycero-beta-D-manno-heptose = ADP-L-glycero-beta-D-manno-heptose [RHEA:17577]
  Cofactors: NADP(+)
  Evidence for the pathway: by sequence model
